Pathway: osmoregulated periplasmic glucan (OPG) biosynthesis
Organism: Shewanella oneidensis (strain ATCC 700550 / JCM 31522 / CIP 106686 / LMG 19005 / NCIMB 14063 / MR-1)

Class: Glycan metabolism

Member: Probable glucans biosynthesis protein D, gene opgD (SO_1051), UniProt Q8EI02
  Location: Periplasm
  Function: Probably involved in the control of the structural glucose backbone of osmoregulated periplasmic glucans (OPGs).
Member: Glucans biosynthesis protein G 1, gene opgG1 (SO_2107), UniProt Q8EF79
  Location: Periplasm
  Function: Involved in the biosynthesis of osmoregulated periplasmic glucans (OPGs).
Member: Glucans biosynthesis protein G 2, gene opgG2 (SO_2731), UniProt Q8EDL2
  Location: Periplasm
  Function: Involved in the biosynthesis of osmoregulated periplasmic glucans (OPGs).
Member: Glucans biosynthesis glucosyltransferase H, gene opgH (SO_2108), UniProt Q8EF78, EC 2.4.1.-
  Location: Cell inner membrane; Multi-pass membrane protein
  Function: Involved in the biosynthesis of osmoregulated periplasmic glucans (OPGs).
  Evidence for the pathway: by sequence model
